hapln1b (ZFIN:ZDB-GENE-050920-1)
Organism: Danio rerio
Type: Gene Ontology causal activity model

Annotated activities:
- hapln1b acts causally upstream of or within sprouting angiogenesis [mutant phenotype: PMID 19308258]